12-methyl-3-oxo-tridecanoyl-ACP (cpd11562) in ModelSEED biochemistry

formula C25H45N2O9PRS, charge -1, mass 581.0

Formed in:
- Malonyl-acyl-carrierprotein- + 10-methyl-undecanoyl-ACP <=> CO2 + ACP + 12-methyl-3-oxo-tridecanoyl-ACP (rxn05425, EC 2.3.1.0)
Consumed in:
- NADPH + H+ + 12-methyl-3-oxo-tridecanoyl-ACP <=> NADP + 12-methyl-3-hydroxy-tridecanoyl-ACP (rxn05426, EC 1.1.1.0)